MNXR104557: Alpha-N-acetylgalactosaminide alpha-2,6-sialyltransferase 2

Reaction: CMP + Sialyl (2,3) sialyl (2,6) galactosylgloboside (homo sapiens) = CMP-N-acetyl-beta-neuraminate + Sialyl galactosylgloboside (homo sapiens)
Not balanced or not checked.
Compounds:
- CMP (MNXM1103302; chebi:60377), C9H12N3O8P, charge -2, SMILES NC1=NC(=O)N([C@@H]2O[C@H](COP(=O)([O-])[O-])[C@@H](O)[C@H]2O)C=C1
- Sialyl (2,3) sialyl (2,6) galactosylgloboside (homo sapiens) (MNXM9108; biggM:acn23acngalgbside_hs)
- CMP-N-acetyl-beta-neuraminate (MNXM1103953; chebi:57812), C20H29N4O16P, charge -2, SMILES CC(=O)N[C@H]1[C@H]([C@H](O)[C@H](O)CO)O[C@](OP(=O)([O-])OC[C@H]2O[C@@H](N3C=CC(N)=NC3=O)[C@H](O)[C@@H]2O)(C(=O)[O-])C[C@@H]1O
- Sialyl galactosylgloboside (homo sapiens) (MNXM7769; biggM:acngalgbside_hs)

The same reaction in each source database:
- BiGG ST6GALNAC22 (Alpha-N-acetylgalactosaminide alpha-2,6-sialyltransferase 2): H+ + Sialyl (2,3) sialyl (2,6) galactosylgloboside (homo sapiens) + CMP C9H12N3O8P = Sialyl galactosylgloboside (homo sapiens) + CMP-N-acetylneuraminate
